MNXR113366: (E)-2-methylgeranyl-diphosphate diphosphate-lyase (cyclizing, 2-methylisoborneol-forming)

Reaction: diphosphate + 2-methylisoborneol = (E)-2-methylgeranyl diphosphate + H2O
Mass and charge balanced.
EC numbers: 4.2.3.118 (2-methylisoborneol synthase)

The same reaction in each source database:
- KEGG R09973 ((E)-2-methylgeranyl-diphosphate diphosphate-lyase (cyclizing, 2-methylisoborneol-forming)): (E)-2-Methylgeranyl diphosphate + H2O <=> 2-Methylisoborneol + Diphosphate
- MetaCyc RXN-12976: (E)-2-methylgeranyl diphosphate + H2O => 2-methylisoborneol + diphosphate
- Rhea 32571: (E)-2-methylgeranyl diphosphate + H2O = 2-methylisoborneol + diphosphate
- SABIO-RK 14859: H2O + (E)-2-Methylgeranyl diphosphate = Diphosphate + 2-Methylisoborneol
- ModelSEED rxn16819 ((E)-2-methylgeranyl-diphosphate diphosphate-lyase (cyclizing, 2-methylisoborneol-forming); 2-methylisoborneol synthase; R09973): H2O + (E)-2-Methylgeranyl diphosphate = PPi + H+ + 2-Methylisoborneol
